A compound

Properties:
* Formula: C15H14Cl2F3N3O2
* Exact mass: 395.0415
* Mol weight: 396.19

Classification:
* Pesticides > Obsolete pesticides > Fungicides > Conazole fungicides

Name of this compound: Furconazole-cis
KEGG compound C18919

Cross-references:
* CAS: 112839-32-4
* PubChem: 124489591
* ChEBI: 82061
